Activation pathways of microglia in SAE and their neurotoxicity
Metabolic Reprogramming of Microglia in Sepsis-Associated Encephalopathy: Insights from Neuroinflammation. Shenjia Gao, et al. Curr Neuropharmacol. 2023 Jul 10;21(9). PMC10514522, F1

Activation pathways of microglia in SAE and their neurotoxicity. ① During sepsis, peripheral inflammatory cells release large amounts of inflammatory factors in response to pathogen stimulation. These inflammatory factors and pathogen components (such as LPS) can act on endothelial cells of the BBB through blood circulation, leading to endothelial cell activation. ② Activated endothelial cells can produce large amounts of inflammatory cytokines acting on the CNS. At the same time, peripheral inflammatory stimulation can also cause endothelial cell apoptosis, resulting in BBB destruction and increased permeability, and peripheral inflammatory factors can thus cross the BBB into the brain, causing astrocyte and microglia activation. ③ Homeostatic microglia are transformed into the M1 phenotype by inflammatory signals and release large amounts of inflammatory mediators. At the same time, activated astrocytes produce CCL, CXCL, IL-6, GM-CSF, and other cytokines, which are involved in regulating microglial migration, activation, and proliferation. ④ ROS, NO, and various cytokines released from M1 microglia are toxic to neighboring neurons, leading to neuronal dysfunction

Possible Homo sapiens genes, matched automatically to the figure's text: IRF6, TLR1, TLR2, TLR3, TLR4, TLR5, TLR6, TLR7, TLR8, TLR9, TLR10, TNF, IL1A, IL1B, IL6, CRYGC, CRYGEP, CCL1, CCL2, CCL3L1, CCL3L3, CCL4L1, CCL4L2, CCL5, CCL7, CCL8, CCL11, CCL13, CCL14, CCL15, CCL16, CCL17, CCL18, CCL19, CCL20, CCL21, CCL22, CCL24, CCL25, CCL26, CCL27, CCL28, CXCL1, CXCL2, CXCL3, CXCL5, CXCL6, CXCL8, CXCL9, CXCL10, CXCL11, CXCL12, CXCL13, CXCL14, CXCL16, CXCL17, XCL1, XCL2, CCL3, CCL4
